MNXR155456: D2ONE transport via diffusion extracellular to periplasm

Reaction: 2 Decanone [side 1] = 2 Decanone [side 2]
Mass and charge balanced. Transport between compartments.
Compounds:
- 2 Decanone (MNXM1092751; biggM:d2one)

The same reaction in each source database:
- BiGG D2ONEtex (D2ONE transport via diffusion extracellular to periplasm): 2 Decanone [periplasm] = 2 Decanone [extracellular]
- BiGG D2ONEtpp (D2ONE transport via diffusion periplasm): 2 Decanone [cytosol] = 2 Decanone [periplasm]
- BiGG EX_d2one_e (2 Decanone exchange): 2 Decanone [model boundary] = 2 Decanone [extracellular]
